1-(2-ethylpyridin-4-yl)-1-(oxo-?4-sulfanylidene)methanamine (cpd32628) in ModelSEED biochemistry

formula C8H10N2OS, charge 0, mass 182.24; SMILES CCc1cc(C(N)=S=O)ccn1; InChIKey QDQQNGZRIJPDGA-UHFFFAOYSA-N

Synonyms: 1-(2-ethylpyridin-4-yl)-1-(oxo-lambda(4)-sulfanylidene)methanamine; ethionamide S-oxide; ethionamide sulfoxide; ethionamide sulphoxide

MetaCyc CPD-19989; ChEBI 87805

Formed in:
- NADPH + O2 + H+ + Ethionamide => H2O + NADP + 1-(2-ethylpyridin-4-yl)-1-(oxo-?4-sulfanylidene)methanamine (rxn45853)
Consumed in:
- NADPH + O2 + 1-(2-ethylpyridin-4-yl)-1-(oxo-?4-sulfanylidene)methanamine => H2O + NADP + (2-ethylpyridin-4-yl)(imino)methanesulfinate (rxn44000)